Pathway: acetyl-CoA biosynthesis
Organism: Streptomyces griseus subsp. griseus (strain JCM 4626 / CBS 651.72 / NBRC 13350 / KCC S-0626 / ISP 5235)

Class: Metabolic intermediate biosynthesis

Sub-pathway: acetyl-CoA from acetate
Step 1 of 2: Acetate kinase, gene ackA (SGR_2112), UniProt B1W052, EC 2.7.2.1
  acetate + ATP = acetyl phosphate + ADP [RHEA:11352]
  Cofactors: Mg(2+), Mn(2+)
  Location: Cytoplasm
  Function: Catalyzes the formation of acetyl phosphate from acetate and ATP. Can also catalyze the reverse reaction.
  Evidence for the pathway: by sequence model
